Reaction: H2O + ABZ-SAVLQSGFRKMAK(DNP)-NH2 <-> ABZ-SAVLQ + SGFRKMAK(DNP)-NH2 (SABIO-RK)

SARS coronavirus: SARS coronavirus main proteinase (EC 3.4.22.69), rep (P0C6X7), 1a (P0C6U8). Source: Increase of SARS-CoV 3CL peptidase activity due to macromolecular crowding effects in the milieu composition (PMID 21087086).
  - ABZ-SAVLQSGFRKMAK(DNP)-NH2 + H2O => ABZ-SAVLQ + SGFRKMAK(DNP)-NH2
  - H2O + ABZ-SAVLQSGFRKMAK(DNP)-NH2 => ABZ-SAVLQ + SGFRKMAK(DNP)-NH2; activated by Sodium sulfate; rate law Michaelis-Menten; recombinant; pH 7.5, 25 °C; concentration(unknown compound) 5e-08 M, Km(ABZ-SAVLQSGFRKMAK(DNP)-NH2) 2e-06 ± 4e-07 M, kcat 3 ± 0.54 s^-1, concentration(Sodium sulfate) 1 M, kcat/Km(ABZ-SAVLQSGFRKMAK(DNP)-NH2) 1.5e+06 M^-1 s^-1